A compound

[Properties]
* Formula: C6H10O6
* Exact mass: 178.0477
* Mol weight: 178.14

[Reactions]
* 2-[(3S,4R,5R)-3,4,5,6-Tetrahydroxy-2-oxohexylidene]amine + H2O <=> this compound + Amine (R13025, EC 1.5.3.25)
* N-(1-Deoxy-D-fructos-1-yl)amine + Oxygen + H2O <=> this compound + Amine + Hydrogen peroxide (R13026, EC 1.5.3.25)

This compound is D-Glucosone.
KEGG compound C22525

[Cross-references]
* PubChem: 497619884
